A KEGG module

Reaction steps:
1) Homomethionine => 4-Methylthiobutanaldoxime. Homomethionine + 2 [Reduced NADPH---hemoprotein reductase] + 2 Oxygen <=> 4-Methylthiobutanaldoxime + 2 [Oxidized NADPH---hemoprotein reductase] + CO2 + 3 H2O (R08665, EC 1.14.14.42); catalysed by homomethionine N-monooxygenase (CYP79F1, K12154). Genes: Arabidopsis CYP79F1.
2) 4-Methylthiobutanaldoxime => (E)-1-(Glutathione-S-yl)-omega-(methylthio)butylhydroximate. 4-Methylthiobutanaldoxime + [Reduced NADPH---hemoprotein reductase] + Glutathione + Oxygen <=> (E)-1-(Glutathione-S-yl)-omega-(methylthio)butylhydroximate + [Oxidized NADPH---hemoprotein reductase] + 2 H2O (R13789).
3) (E)-1-(Glutathione-S-yl)-omega-(methylthio)butylhydroximate => (E)-1-(L-Cysteinylglycine-S-yl)-N-hydroxy-omega-(methylsulfanyl)butan-1-imine. (E)-1-(Glutathione-S-yl)-omega-(methylthio)butylhydroximate + H2O <=> (E)-1-(L-Cysteinylglycine-S-yl)-N-hydroxy-omega-(methylsulfanyl)butan-1-imine + L-Glutamate (R13763).
4) (E)-1-(L-Cysteinylglycine-S-yl)-N-hydroxy-omega-(methylsulfanyl)butan-1-imine => 4-Methylthiobutylthiohydroximate. (E)-1-(L-Cysteinylglycine-S-yl)-N-hydroxy-omega-(methylsulfanyl)butan-1-imine <=> 4-Methylthiobutylthiohydroximate (R13767).
5) 4-Methylthiobutylthiohydroximate => 3-Methylthiopropyl-desulfoglucosinolate. 4-Methylthiobutylthiohydroximate + UDP-glucose <=> 3-Methylthiopropyl-desulfoglucosinolate + UDP (R08668, EC 2.4.1.195); catalysed by N-hydroxythioamide S-beta-glucosyltransferase (UGT74B1, K11820). Genes: Arabidopsis UGT74B1.
6) 3-Methylthiopropyl-desulfoglucosinolate => Glucoiberverin. 3-Methylthiopropyl-desulfoglucosinolate + 3'-Phosphoadenylyl sulfate <=> Glucoiberverin + Adenosine 3',5'-bisphosphate (R08669, EC 2.8.2.-); catalysed by aliphatic desulfoglucosinolate sulfotransferase (ST5B_C, SOT18_17, K22321). Genes: Arabidopsis SOT17, SOT18.
7) New starting compound: Dihomomethionine => 5-Methylthiopentanaldoxime. Dihomomethionine + 2 [Reduced NADPH---hemoprotein reductase] + 2 Oxygen <=> 5-Methylthiopentanaldoxime + 2 [Oxidized NADPH---hemoprotein reductase] + CO2 + 3 H2O (R08670, EC 1.14.14.42); catalysed by homomethionine N-monooxygenase (CYP79F1, K12154). Genes: Arabidopsis CYP79F1.
8) 5-Methylthiopentanaldoxime => (E)-1-(Glutathione-S-yl)-omega-(methylthio)pentylhydroximate. 5-Methylthiopentanaldoxime + [Reduced NADPH---hemoprotein reductase] + Glutathione + Oxygen <=> (E)-1-(Glutathione-S-yl)-omega-(methylthio)pentylhydroximate + [Oxidized NADPH---hemoprotein reductase] + 2 H2O (R13788).
9) (E)-1-(Glutathione-S-yl)-omega-(methylthio)pentylhydroximate => (E)-1-(L-Cysteinylglycine-S-yl)-N-hydroxy-omega-(methylsulfanyl)pentan-1-imine. (E)-1-(Glutathione-S-yl)-omega-(methylthio)pentylhydroximate + H2O <=> (E)-1-(L-Cysteinylglycine-S-yl)-N-hydroxy-omega-(methylsulfanyl)pentan-1-imine + L-Glutamate (R13764).
10) (E)-1-(L-Cysteinylglycine-S-yl)-N-hydroxy-omega-(methylsulfanyl)pentan-1-imine => 5-Methylthiopentylthiohydroximate. (E)-1-(L-Cysteinylglycine-S-yl)-N-hydroxy-omega-(methylsulfanyl)pentan-1-imine <=> 5-Methylthiopentylthiohydroximate (R13768).
11) 5-Methylthiopentylthiohydroximate => 4-Methylthiobutyl-desulfoglucosinolate. 5-Methylthiopentylthiohydroximate + UDP-glucose <=> 4-Methylthiobutyl-desulfoglucosinolate + UDP (R13787).
12) 4-Methylthiobutyl-desulfoglucosinolate => Glucoerucin. 4-Methylthiobutyl-desulfoglucosinolate + 3'-Phosphoadenylyl sulfate <=> Glucoerucin + Adenosine 3',5'-bisphosphate (R08671, EC 2.8.2.-); catalysed by aliphatic desulfoglucosinolate sulfotransferase (ST5B_C, SOT18_17, K22321). Genes: Arabidopsis SOT17, SOT18.

Required orthologs, block by block:
1) homomethionine N-monooxygenase (CYP79F1, K12154)
2) (methylthio)alkanaldoxime N-monooxygenase (CYP83A1, K12156)
3) glucosinolate gamma-glutamyl hydrolase (GGP, K22314)
4) S-alkyl-thiohydroximate lyase SUR1 (SUR1, RTY, K11819)
5) N-hydroxythioamide S-beta-glucosyltransferase (UGT74B1, K11820)
6) aliphatic desulfoglucosinolate sulfotransferase (ST5B_C, SOT18_17, K22321)

Logical definition:
K12154 K12156 K22314 K11819 K11820 K22321

Name of this module: Glucosinolate biosynthesis, homomethionine => glucoiberverin / dihomomethionine => glucoerucin
KEGG module M01064
Type: Pathway module

Pathways:
  Glucosinolate biosynthesis (map00966)
